Curated chemical-gene interactions, Comparative Toxicogenomics Database
Organism: Canis lupus familiaris

The compound results in increased expression of:
- SELP (PMID 21034320)

Compound: Thrombin (MeSH D013917)
